# conserved hypothetical protein (PA0484)

Organism: Pseudomonas aeruginosa PAO1
Location: Cytoplasmic
General function: metabolic process
Specific function: amino acid binding